Curated chemical-gene interactions, Comparative Toxicogenomics Database
Organism: organism not stated

Interactions in context:
- the compound analog binds to and results in increased activity of HCAR2 protein (PMID 20444602)
- the compound binds to and results in increased activity of HCAR2 protein (PMID 20444602)

Compound: ortho-Aminobenzoates (MeSH D062367)
